iSFxv_1172: Transport, Outer Membrane
Organism: Shigella flexneri 2002017
45 reactions and 22 genes.

reaction | equation | compartment | EC | gene rule | PMID
1,4-alpha-D-glucan transport via diffusion (extracellular to periplasm) irreversible | 1,4-alpha-D-glucan [extracellular space] → 1,4-alpha-D-glucan [periplasm] | several | 2.4.1.161 | lamB [SFxv_4545] | -
Adenosine transport via diffusion (extracellular to periplasm) | Adenosine [extracellular space] ⇌ Adenosine [periplasm] | several | - | tsx [SFxv_0388] | -
Adenosylcobalimin transport via ton system (extermal) | Adenosylcobalamin [extracellular space] + H+ [periplasm] → Adenosylcobalamin [periplasm] + H+ [cytosol] | several | - | btuB [SFxv_4411] and (tonB [SFxv_1428] and exbD [SFxv_3347] and exbB [SFxv_3348]) | -
N-acetylneuraminate transport via diffusion (extracellular to periplasm) | N-Acetylneuraminate [extracellular space] ⇌ N-Acetylneuraminate [periplasm] | several | - | nanC [SFxv_4594] or ompF [SFxv_1001] or ompC [SFxv_2535] | -
Cobinamide transport via ton system (extermal) | Cobinamide [extracellular space] + H+ [periplasm] → Cobinamide [periplasm] + H+ [cytosol] | several | - | btuB [SFxv_4411] and (tonB [SFxv_1428] and exbD [SFxv_3347] and exbB [SFxv_3348]) | -
Cob(1)alamin transport via ton system (extermal) | Cob(I)alamin [extracellular space] + H+ [periplasm] → Cob(I)alamin [periplasm] + H+ [cytosol] | several | - | btuB [SFxv_4411] and (tonB [SFxv_1428] and exbD [SFxv_3347] and exbB [SFxv_3348]) | -
Chloramphenicol transport via TolC system | Chloramphenicol [periplasm] + H+ [periplasm] → Chloramphenicol [extracellular space] + H+ [cytosol] | several | - | acrA [SFxv_0453] and acrD [SFxv_2767] and tolC [SFxv_3376] | -
Copper transport out via proton antiport | Cu+ [cytosol] + H+ [extracellular space] → Cu+ [extracellular space] + H+ [cytosol] | several | - | cusC [SFxv_0521] and cusF [SFxv_0522] and cusB-2 [SFxv_0533] and cusA [SFxv_0534] | -
Deoxyadenosine transport via diffusion (extracellular to periplasm) | Deoxyadenosine [extracellular space] ⇌ Deoxyadenosine [periplasm] | several | - | tsx [SFxv_0388] | -
Deoxycytidine transport via diffusion (extracellular to periplasm) | Deoxycytidine [extracellular space] ⇌ Deoxycytidine [periplasm] | several | - | tsx [SFxv_0388] | -
Fatty acid (dodecanoate) transport via facilitated irreversible diffusion (extracellular to periplasm) | Dodecanoate (n-C12:0) [extracellular space] → Dodecanoate (n-C12:0) [periplasm] | several | - | fadL [SFxv_2667] | -
Doxorubicin transport via TolC system | Doxorubicin [periplasm] + H+ [periplasm] → Doxorubicin [extracellular space] + H+ [cytosol] | several | - | acrA [SFxv_0453] and acrD [SFxv_2767] and tolC [SFxv_3376] | -
Deoxyuridine transport via diffusion (extracellular to periplasm) | Deoxyuridine [extracellular space] ⇌ Deoxyuridine [periplasm] | several | - | tsx [SFxv_0388] | -
Ferric 2,3-dihydroxybenzoylserine transport via ton system (extracellular) | Ferric 2,3-dihydroxybenzoylserine [extracellular space] + H+ [periplasm] → Ferric 2,3-dihydroxybenzoylserine [periplasm] + H+ [cytosol] | several | - | fiu and tonB [SFxv_1428] and exbD [SFxv_3347] and exbB [SFxv_3348] | -
Ferrichrome transport via ton system (extracellular) | Ferrichrome [extracellular space] + H+ [periplasm] → Ferrichrome [periplasm] + H+ [cytosol] | several | - | fhuA [SFxv_0150] and (tonB [SFxv_1428] and exbD [SFxv_3347] and exbB [SFxv_3348]) | -
Fe(III)hydroxamine transport via ton system (extracellular) | Fe(III)hydroxamate [extracellular space] + H+ [periplasm] → Fe(III)hydroxamate [periplasm] + H+ [cytosol] | several | - | fhuA [SFxv_0150] and (tonB [SFxv_1428] and exbD [SFxv_3347] and exbB [SFxv_3348]) | -
Fe-enterobactin transport via ton system (extracellular) | Fe-enterobactin [extracellular space] + H+ [periplasm] → Fe-enterobactin [periplasm] + H+ [cytosol] | several | - | fepA [SFxv_0549] and (tonB [SFxv_1428] and exbD [SFxv_3347] and exbB [SFxv_3348]) | -
Fusidic acid transport via TolC system | Fusidic acid [periplasm] + H+ [periplasm] → Fusidic acid [extracellular space] + H+ [cytosol] | several | - | acrA [SFxv_0453] and acrD [SFxv_2767] and tolC [SFxv_3376] | -
Ferroxamine transport via ton system (extracellular) | Generic ferrioxamine-Fe-III [extracellular space] + H+ [periplasm] → Generic ferrioxamine-Fe-III [periplasm] + H+ [cytosol] | several | - | fhuA [SFxv_0150] and (tonB [SFxv_1428] and exbD [SFxv_3347] and exbB [SFxv_3348]) | -
Aerobactin secretion (to extracellular) | Aerobactin minus Fe3 [periplasm] + H+ [periplasm] → Aerobactin minus Fe3 [extracellular space] + H+ [cytosol] | several | - | - | -
Aerobactin transport via ton system (extracellular) | Aerobactin [extracellular space] + H+ [periplasm] → Aerobactin [periplasm] + H+ [cytosol] | several | - | - | -
Glucose transport via diffusion (extracellular to periplasm) | D-Glucose [extracellular space] → D-Glucose [periplasm] | several | - | lamB [SFxv_4545] | -
Hexadecanoate transport via facilitated irreversible diffusion (extracellular to periplasm) | Hexadecanoate (n-C16:0) [extracellular space] → Hexadecanoate (n-C16:0) [periplasm] | several | - | fadL [SFxv_2667] | -
Hexadecenoate transport via facilitated irreversible diffusion (extracellular to periplasm) | Hexadecenoate (n-C16:1) [extracellular space] → Hexadecenoate (n-C16:1) [periplasm] | several | - | fadL [SFxv_2667] | -
Inosine transport via diffusion (extracellular to periplasm) | Inosine [extracellular space] ⇌ Inosine [periplasm] | several | - | tsx [SFxv_0388] | -
Maltohexaose transport via diffusion (extracellular to periplasm) irreversible | Maltohexaose [extracellular space] → Maltohexaose [periplasm] | several | - | lamB [SFxv_4545] | -
MaltopentaoseMaltotriose transport via diffusion (extracellular to periplasm) irreversible | Maltopentaose [extracellular space] → Maltopentaose [periplasm] | several | - | lamB [SFxv_4545] | -
Maltotriose transport via diffusion (extracellular to periplasm) irreversible | Maltotriose [extracellular space] → Maltotriose [periplasm] | several | - | lamB [SFxv_4545] | -
MaltotetraoseMaltotriose transport via diffusion (extracellular to periplasm) irreversible | Maltotetraose [extracellular space] → Maltotetraose [periplasm] | several | - | lamB [SFxv_4545] | -
MaltoseMaltotriose transport via diffusion (extracellular to periplasm) irreversible | Maltose [extracellular space] → Maltose [periplasm] | several | - | lamB [SFxv_4545] | -
Minocycline transport via TolC system | H+ [periplasm] + Minocycline [periplasm] → H+ [cytosol] + Minocycline [extracellular space] | several | - | acrA [SFxv_0453] and acrD [SFxv_2767] and tolC [SFxv_3376] | -
Myo-inositol phosphate transport via diffusion (extracellular to periplasm) | Myo-Inositol hexakisphosphate [extracellular space] → Myo-Inositol hexakisphosphate [periplasm] | several | - | - | -
Guanine transport via diffusion (extracellular to periplasm) | Guanine [extracellular space] ⇌ Guanine [periplasm] | several | - | tsx [SFxv_0388] | -
Octadecanoate transport via facilitated irreversible diffusion (extracellular to periplasm) | Octadecanoate (n-C18:0) [extracellular space] → Octadecanoate (n-C18:0) [periplasm] | several | - | fadL [SFxv_2667] | -
Octadecenoate (n-C18:1) transport via facilitated irreversible diffusion (extracellular to periplasm) | Octadecenoate (n-C18:1) [extracellular space] → Octadecenoate (n-C18:1) [periplasm] | several | - | fadL [SFxv_2667] | -
Protoheme transport irreversible out via diffusion (periplasm to extracellular) | Protoheme [periplasm] → Protoheme [extracellular space] | several | - | - | -
Tetradecenoate transport via facilitated irreversible diffusion (extracellular to periplasm) | Tetradecenoate (n-C14:1) [extracellular space] → Tetradecenoate (n-C14:1) [periplasm] | several | - | fadL [SFxv_2667] | -
Tetracycline transport via TolC system | H+ [periplasm] + Tetracycline [periplasm] → H+ [cytosol] + Tetracycline [extracellular space] | several | - | acrA [SFxv_0453] and acrD [SFxv_2767] and tolC [SFxv_3376] | -
Tetradecanoate transport via facilitated irreversible diffusion (extracellular to periplasm) | Tetradecanoate (n-C14:0) [extracellular space] → Tetradecanoate (n-C14:0) [periplasm] | several | - | fadL [SFxv_2667] | -
Uridine transport via diffusion (extracellular to periplasm) | Uridine [extracellular space] ⇌ Uridine [periplasm] | several | - | tsx [SFxv_0388] | -
4-hydroxyphenylacetate transport via diffusion (extracellular to periplasm) | 4-Hydroxyphenylacetate [extracellular space] ⇌ 4-Hydroxyphenylacetate [periplasm] | several | - | phoE [SFxv_0306] or ompF [SFxv_1001] or ompN [SFxv_2039] or ompC [SFxv_2535] | -
Novobiocin transport via diffusion (extracellular to periplasm) | Novobiocin [extracellular space] ⇌ Novobiocin [periplasm] | several | - | none (spontaneous) | -
Novobiocin transport via TolC system | H+ [periplasm] + Novobiocin [periplasm] → H+ [cytosol] + Novobiocin [extracellular space] | several | - | acrA [SFxv_0453] and acrD [SFxv_2767] and tolC [SFxv_3376] | -
Rifampin transport via diffusion (extracellular to periplasm) | Rifampin [extracellular space] ⇌ Rifampin [periplasm] | several | - | none (spontaneous) | -
Rifampin transport via TolC system | H+ [periplasm] + Rifampin [periplasm] → H+ [cytosol] + Rifampin [extracellular space] | several | - | acrA [SFxv_0453] and acrD [SFxv_2767] and tolC [SFxv_3376] | -